FCAR (Fc fragment of IgA, receptor for)
Signalling relations curated in SPIKE. Organism: Homo sapiens.

- Interacts with: FCGR1A (IP) [PMID 16189514]; IGHA1 (Y2H) [PMID 17145710]